Tetra-amelia syndrome
KEGG disease H00636
Category: Congenital malformation

Tetra-amelia syndrome (TETAMS) is an extremely rare condition characterized by the complete absence of all four limbs. Patients commonly have other anomalies involving the face, eyes, heart, nervous system, and urogenital system. Homozygous Wnt3 mutation is responsible for tetra-amelia. Recently, it has been reported that RSPO2 mutations cause tetra-amelia syndrome with lung aplasia.

Genes:
  (TETAMS1) WNT3 (Wnt family member 3)
  (TETAMS2) RSPO2 (R-spondin 2)

Pathways:
  Wnt signaling pathway (hsa04310)

Networks:
  WNT signaling (nt06505)

Classification:
  Human diseases in ICD-11 classification > 20 Developmental anomalies > Structural developmental anomalies primarily affecting one body system > Structural developmental anomalies of the skeleton > LB9B  Reduction defects of upper and lower limbs
  Pathway-based classification of diseases > Signal transduction > nt06505  WNT signaling

Cross-references:
  ICD-11: LB9B
  MeSH: C536498
  OMIM: 273395 618021

References:
  Niemann S. Tetra-Amelia Syndrome GeneReviews (1993)
  Niemann S et al. Homozygous WNT3 mutation causes tetra-amelia in a large consanguineous family. Am J Hum Genet 74:558-63 (2004) doi:10.1086/382196
  Al-Qattan MM. WNT pathways and upper limb anomalies. J Hand Surg Eur Vol 36:9-22 (2011) doi:10.1177/1753193410380502
  Szenker-Ravi E et al. RSPO2 inhibition of RNF43 and ZNRF3 governs limb development independently of LGR4/5/6. Nature 557:564-569 (2018) doi:10.1038/s41586-018-0118-y
